Automatic matches of the figure's words to Homo sapiens gene names (unchecked): IRAK4, MYD88, TRAF6, RELA, TNF

Caption: CREB plays crucial roles in the innate immune system that involves Toll-like receptors (TLRs) and their activation. As part of NF-κB signaling pathway that induces production of pro-inflammatory cytokines, such as interleukin (IL)-6, IL-1β, and tumor necrosis factor α (TNF-α), phosphorylated CREB directly inhibit NF-κB activation by interfering with the binding of CREB-binding protein (CBP) to the RelA/p50 complex. On the other hand, TLR signaling leads to the activation of MSK1/2, which induces phosphorylation of CREB and then production of anti-inflammatory cytokine IL-10. This CREB-induced IL-10 production can be negatively regulated by interferon-γ (IFN-γ). CREB, cAMP responsive element-binding protein; LPS, lipopolysaccharide.
Paper: The Pleiotropic Face of CREB Family Transcription Factors. Md. Arifur Rahman Chowdhury, et al. Mol Cells. 2023 Jul 31;46(7). PMC10336275, F3
Pathway figure: CREB-induced immune response
